Reaction: UDP + beta-D-Gal-(1->3)-beta-D-GlcNAc-(1->3)-[beta-D-GlcNAc-(1->6)-]beta-D-Gal-(1->4)-D-Glc + H(+) = UDP-N-acetyl-alpha-D-glucosamine + beta-D-Gal-(1->3)-beta-D-GlcNAc-(1->3)-beta-D-Gal-(1->4)-D-Glc
Mass and charge balanced.
Compounds:
- UDP (MNXM1102128; chebi:58223), C9H11N2O12P2, charge -3, SMILES O=C1C=CN([C@@H]2O[C@H](COP(=O)([O-])OP(=O)([O-])[O-])[C@@H](O)[C@H]2O)C(=O)N1
- beta-D-Gal-(1->3)-beta-D-GlcNAc-(1->3)-[beta-D-GlcNAc-(1->6)-]beta-D-Gal-(1->4)-D-Glc (MNXM1560086; metacycM:CPD-26510), C34H58N2O26, charge 0, SMILES CC(=O)N[C@H]1[C@H](OC[C@H]2O[C@@H](O[C@H]3[C@H](O)[C@@H](O)C(O)O[C@@H]3CO)[C@H](O)[C@@H](O[C@@H]3O[C@H](CO)[C@@H](O)[C@H](O[C@@H]4O[C@H](CO)[C@H](O)[C@H](O)[C@H]4O)[C@H]3NC(C)=O)[C@H]2O)O[C@H](CO)[C@@H](O)[C@@H]1O
- H(+) (MNXM1; mnx:PROTON), H, charge 1, SMILES [H+]
- UDP-N-acetyl-alpha-D-glucosamine (MNXM1104529; chebi:57705), C17H25N3O17P2, charge -2, SMILES CC(=O)N[C@H]1[C@@H](OP(=O)([O-])OP(=O)([O-])OC[C@H]2O[C@@H](N3C=CC(=O)NC3=O)[C@H](O)[C@@H]2O)O[C@H](CO)[C@@H](O)[C@@H]1O
- beta-D-Gal-(1->3)-beta-D-GlcNAc-(1->3)-beta-D-Gal-(1->4)-D-Glc (MNXM733643; chebi:30248), C26H45NO21, charge 0, SMILES CC(=O)N[C@H]1[C@H](O[C@H]2[C@@H](O)[C@@H](CO)O[C@@H](O[C@H]3[C@H](O)[C@@H](O)C(O)O[C@@H]3CO)[C@@H]2O)O[C@H](CO)[C@@H](O)[C@@H]1O[C@@H]1O[C@H](CO)[C@H](O)[C@H](O)[C@H]1O

The same reaction in each source database:
- MetaCyc: UDP-N-acetyl-alpha-D-glucosamine + lacto-N-tetraose => beta-D-Gal-(1->3)-beta-D-GlcNAc-(1->3)-[beta-D-GlcNAc-(1->6)-]beta-D-Gal-(1->4)-D-Glc + UDP + H+

Names: N-acetyllactosaminide beta-1,6-N-acetylglucosaminyltransferase
EC numbers: 2.4.1.150 (N-acetyllactosaminide beta-1,6-N-acetylglucosaminyltransferase)
Source identifiers: MetaCyc RXN-23981
MetaNetX MNXR200445
